NLE1 (notchless homolog 1 (Drosophila))
Signalling relations curated in SPIKE. Organism: Homo sapiens.

- Upstream: ATM regulates (effect not stated) NLE1 by phosphorylation [Matsuoka 2007, PMID 17525332]
- Interacts with: EWSR1 (IP) [PMID 16713569]